CDK14
Organism: Homo sapiens
Identifier: O94921
Protein name: Cyclin-dependent kinase 14

Regulation collected from pathway and interaction resources:
- CCNY (Cyclin-Y) activates CDK14 [HINT, HPRD, Lit-BM-17, SIGNOR, SPIKE; PMID 19524571, 24794231, 20059949]
- MYC (Myc proto-oncogene protein) inhibits CDK14 [SPIKE; PMID 17093053]
- hsa-miR-1-3p targets the mRNA of CDK14 [miRecords; PMID 15685193]
- Binding partners, no direction known: CCND3 [HPRD, IntAct, Lit-BM-17; PMID 17517622]; CDKN1A [HINT, HPRD, IntAct, Lit-BM-17, SPIKE; PMID 17517622, 33961781, 23602568, 26186194]; RB1 [HINT, HPRD; PMID 17517622, 19524571]; SEPTIN8 [HPRD, Lit-BM-17; PMID 12098780]; YWHAB [HINT, HPRD, IntAct, Lit-BM-17, SPIKE; PMID 16775625, 36931259, 17145710]; YWHAE [HINT, HPRD, IntAct, Lit-BM-17, SPIKE; PMID 16775625, 36931259, 17145710]; YWHAH [HINT, IntAct, Lit-BM-17, SPIKE; PMID 16775625, 33961781, 36931259, 17145710]; YWHAQ [HINT, HPRD, IntAct, Lit-BM-17, SPIKE; PMID 16775625, 36931259, 17145710]

Intercellular roles and location: intracellular, plasma membrane, receptor
SignaLink pathways: WNT